L-serine biosynthesis in Pseudomonas aeruginosa (strain UCBPP-PA14)

Class: Amino-acid biosynthesis

Sub-pathway: L-serine from 3-phospho-D-glycerate
Step 2 of 3: Phosphoserine aminotransferase, gene serC (PA14_23270), UniProt Q02PX3, EC 2.6.1.52
  O-phospho-L-serine + 2-oxoglutarate = 3-phosphooxypyruvate + L-glutamate [RHEA:14329]
  4-(phosphooxy)-L-threonine + 2-oxoglutarate = (R)-3-hydroxy-2-oxo-4-phosphooxybutanoate + L-glutamate [RHEA:16573]
  Cofactors: pyridoxal 5'-phosphate
  Location: Cytoplasm
  Evidence for the pathway: by sequence model
